Pathway figure: A Lover and a Fighter: The Genome Sequence of an Entomopathogenic Nematode Heterorhabditis bacteriophora
Paper: A Lover and a Fighter: The Genome Sequence of an Entomopathogenic Nematode Heterorhabditis bacteriophora . Xiaodong Bai, et al. PLoS One. 2013;8(7):e69618. PMC3715494, Figure 2
Automatic matches of the figure's words to Homo sapiens gene names (unchecked): IGF1, IST1, PDK1, SGK1, AKT1, AKT2, DDI1

Caption: The genes in red and blue fonts are negative regulator and positive regulator, respectively, of stress resistance, lifespan, and immunity in C. elegan .
